One subsystem of Imam2011_RhodobacterSphaeroides_MetabolicNetwork (BioModels MODEL1106220000), a genome-scale metabolic model of Cereibacter sphaeroides: 1 reaction and 2 genes.

reaction | equation | compartment | EC | gene rule | PMID
hydrogenase | Hydrogen + Oxidizedferredoxin <=> Reducedferredoxin + 2 H | cytosol | - | RSP_0495 and RSP_0496 | -

Subsystem: Hydrogen metabolism